HypR regulon
Oceanicola granulosus HTCC2516, RegPrecise 3

Biological process: Proline and 4-hydrohyproline utilization
Effector: 4-hydroxyproline
Regulator family: GntR/Others
Regulator locus tag: OG2516_07036
Regulog: HypR - Rhodobacterales
Regulator type: Transcription factor
Regulation mode: activator (repressor)
Size: 5 genes in 4 operons
Method: comparative genomics reconstruction; positions are relative to the first gene's start codon

Regulated operons:
Operon hypS
  Site: CGTTGTCGACAAGG at -96 (score 4.8)
  hypS (OG2516_07021): Putative L-lactate/Malate dehydrogenase
Operon hypE-hypY
  Site: CCTTGTCGACAACG at -78 (score 4.8)
  hypE (OG2516_07016): Proline racemase /4-hydroxyproline epimerase (EC 5.1.1.8)
  hypY (OG2516_07011): Proline racemase /4-hydroxyproline epimerase (EC 5.1.1.8), possible pseudogene, inactive
Operon hypD
  Site: TCTTGTCGACAAAC at -100 (score 4.8)
  hypD (OG2516_07031): 1-pyrroline-4-hydroxy-2-carboxylate deaminase (EC 3.5.4.22) # predicted
Operon hypR
  Site: ACCTGTCGACAACG at -25 (score 4.1)
  hypR (OG2516_07036): Predicted regulator for proline and hydrohyproline utilization, GntR family
